monoacylglycerol metabolism

Organism: Saccharomyces cerevisiae S288C
Source: YeastCyc 27.5

Steps:
1. 2-oleoylglycerol + H2O => glycerol + oleate + H+ (EC 3.1.1.23; RXN-15088)
   enzyme: 2-oleoylglycerol lipase, encoded by YJU3 (YKL094W); evidence: experimental, PMID 20554061
2. 2-oleoylglycerol + CTP => 1-oleoyl-sn-glycerol 3-phosphate + CDP + H+ (EC 2.7.1.174; RXN-15091)
   no enzyme is linked to this step in the database
3. 2-oleoylglycerol + oleoyl-CoA => 1,2-dioleoylglycerol + coenzyme A (EC 2.3.1.22; RXN-15090)
   enzyme: acyl-CoA:monoacylglycerol acyltransferase, encoded by DGA1 (YOR245C); evidence: experimental, PMID 11481333, 11741946, 11751830, 11751875, 20554061, 21321129
   follows step 1
4. 1-oleoyl-sn-glycerol + H2O => glycerol + oleate + H+ (EC 3.1.1.23; RXN-15089)
   enzyme: 1-oleoylglycerol lipase, encoded by MGL2 (YMR210W); evidence: experimental, PMID 26991558
   enzyme: 1-oleoylglycerol lipase, encoded by YJU3 (YKL094W); Km 1-oleoyl-sn-glycerol 260 µM; evidence: experimental, PMID 20554061

Genes (3): YJU3, DGA1, MGL2

Identifier: PWY-7420
Pathway class: Fatty Acid and Lipid Biosynthesis
Linked pathways: glycerol -> glycerol degradation I; 1-oleoyl-sn-glycerol -> triacylglycerol degradation; 1,2-dioleoylglycerol -> triacylglycerol biosynthesis; 1-oleoyl-sn-glycerol 3-phosphate -> superpathway phosphatidate biosynthesis (yeast) -> phospholipid remodeling (phosphatidate)
Evidence: experimental
References: PMID 22345606, 20231294, 11741946, 10515935, 11751830, 20554061, 10829075, 18458076

Summary:
Triacylglycerol (TAG) metabolism in yeast is realized by a number of anabolic and catabolic pathways which include the esterification and re-esterification of the various intermediates such a mono- and diacylglycerols. The enzymes involved in the metabolism of acylglycerols and glycerolipids in Saccharomyces cerevisiae have been shown to be associated with membranous organelles, particularly the endoplasmatic reticulum and lipid droplets and shown to be conserved between yeast and mammals [PMID 22345606]. The conversion of monoacylglycerols to diacylglycerols or other precursors for glycerophospholipids may utilize different paths and contribute significantly to the regulation of triacylglycerol homeostasis during the different developmental phases of growth in yeast [PMID 20231294]. Although it has been shown that the biosynthesis of storage lipids such as steryl esters and triacylglycerol (TAG) is non-essential in yeast it may positively influence the long term survival under certain stress conditions such as nitrogen starvation [PMID 11741946].

The pathway depicted here exemplifies the various metabolic possibilities monoacylglycerols have in the biochemical scheme of TAG and phospholipid catabolic and anabolic processes. The only monoacylglycerol lipase in yeast, i.e. YUJ3p was shown to accept both 1-oleoyl-sn-glycerol and 2-oleoylglycerol as substrates indicating that the spontaneous racemization of the sn-2 to the sn-1 (or sn-3) position (see triacylglycerol degradation) is not a necessity for enzymatic activity [PMID 10515935, 20554061]. The buildup of diacylglycerols from monoacylglycerols has been demonstrated by the bifunctional acyl-CoA: acylglycerol acyltransferase (DGA1). While DGA1p is the only acyl-CoA dependent diacylglycerol acyltransferase (DGAT) in TAG formation [PMID 11751830] the enzyme also acts as acyl-CoA dependent monoacylglycerol acyltransferase (MGAT) [PMID 20554061]. In addition, the acyl-CoA independent phospholipid: diacylglycerol acyltransferase (PDAT) in yeast encoded by LRO1 [PMID 10829075] had been reported to utilize monoacylglycerols as well, hence may be involved in the formation of DAG as an gateway compound to the biosynthesis of phosphoglycerides [PMID 18037386]. Finally, the CTP dependent diacylglycerol kinase encoded by DGK1 [PMID 18458076] is suspected to convert monoacylglycerols into lysophospholipids which may be discharged into phosphatidate and phospholipid metabolic pathways (see for example superpathway phosphatidate biosynthesis (yeast), phospholipid remodeling (phosphatidate)) [PMID 20554061].
